MNXR157833: Transport of Glutarate, Extracellular, Antiport

Reaction: glutarate (MNXM1021) [side 1] + 2-oxoglutarate (MNXM1368744) [side 2] = glutarate (MNXM1021) [side 2] + 2-oxoglutarate (MNXM1368744) [side 1]
Mass and charge balanced. Transport between compartments.
Compounds:
- glutarate (MNXM1021; chebi:30921), C5H6O4, charge -2, SMILES O=C([O-])CCCC(=O)[O-]
- 2-oxoglutarate (MNXM1368744; chebi:16810), C5H4O5, charge -2, SMILES O=C([O-])CCC(=O)C(=O)[O-]

The same reaction in each source database:
- BiGG GLUTAROAT3t (Transport of Glutarate, Extracellular, Antiport): 2-Oxoglutarate [cytosol] + Glutarate [extracellular] = 2-Oxoglutarate [extracellular] + Glutarate [cytosol]
- Rhea 71751: glutarate(in) + 2-oxoglutarate(out) = glutarate(out) + 2-oxoglutarate(in)
- VMH GLUTAROAT3t: 2-Oxoglutarate [extracellular] + Glutarate [cytosol] => 2-Oxoglutarate [cytosol] + Glutarate [extracellular]
